EC 1.13.11.56: 1,2-dihydroxynaphthalene dioxygenase (BRENDA)
Reaction: naphthalene-1,2-diol + O2 = 2-hydroxy-2H-chromene-2-carboxylate
Class: Oxidoreductases > Acting on single donors with incorporation of molecular oxygen (oxygenases) > With incorporation of two atoms of oxygen
Synonyms: 1,2-DHN dioxygenase, 1,2-dihydroxynaphthalene oxygenase, DHNDO, nsaC
KEGG pathways: Microbial metabolism in diverse environments; Naphthalene degradation
MetaCyc pathways: 2-nitrotoluene degradation; carbaryl degradation; naphthalene degradation (aerobic); toluene degradation to 2-hydroxypentadienoate (via toluene-cis-diol); toluene degradation to 2-hydroxypentadienoate I (via o-cresol)
BRENDA pathways: aerobic toluene degradation

Protein in Pseudomonas putida: NCIB 9816 [Patel 1980]
Substrates and products in Pseudomonas putida: 1,2-dihydroxynaphthalene + O2 -> 2-hydroxy-2H-chromene-2-carboxylate (2-hydroxychromene-2-carboxylic acid may result from cycization of a ring fission product before release from the enzyme) [Patel 1980]; 3-methylcatechol + O2 -> 2-hydroxy-6-oxohepta-2,4-dienoic acid (5% of the activity with 1,2-dihydroxynaphthalene. The product 2-hydroxy-6-oxoheptadienoic acid is not structurally analogous to 2-hydroxychromene-2-carboxylic acid) [Patel 1980]; 4-methylcatechol + O2 -> ? (2% of the activity with 1,2-dihydroxynaphthalene) [Patel 1980]; purified enzyme shows no activity with catechol [Patel 1980]
Metals and ions in Pseudomonas putida: Fe2+ (required. Other metal ions (Fe3+, C02+, Ca2+, Cu2+, Hg2+, Ni2+, Zn2+, Mg2+) could not replace Fe2+) [Patel 1980]
Inhibitors (-) in Pseudomonas putida: 1,2,3-trihydroxybenzene (0.0005 mM, 76% inhibition) [Patel 1980]; 2,2'-dipyridyl [Patel 1980]; 2,3-dihydroxynaphthalene (0.0005 mM, 44% inhibition) [Patel 1980]; 2,7-dihydroxynaphthalene (0.0005 mM, 64% inhibition) [Patel 1980]; 3,4-dihydroxybenzoic acid (0.0005 mM, 20% inhibition) [Patel 1980]; 3-methylcatechol (0.0005 mM, 76% inhibition, competitive inhibitor) [Patel 1980]; 4-methylcatechol (0.0005 mM, 36% inhibition, competitive inhibitor) [Patel 1980]; 8-hydroxyquinoline [Patel 1980]; bathophenanthroline sulfonate [Patel 1980]; Co2+ [Patel 1980]; Cu2+ [Patel 1980]; Fe3+ [Patel 1980]; Hg2+ [Patel 1980]; o-phenanthroline [Patel 1980]
KM in Pseudomonas putida: 0.15 mM for 3-methylcatechol (pH 6.2, 25°C) [Patel 1980]; 0.27 mM for O2 (pH 6.2, 25°C) [Patel 1980]; 0.28 mM for 1,2-dihydroxynaphthalene (pH 6.2, 25°C) [Patel 1980]
Source tissue in Pseudomonas putida: culture condition:naphthalene-grown cell [Patel 1980]
Subunits in Pseudomonas putida: x * 19000, SDS-PAGE [Patel 1980]
Molecular weight in Pseudomonas putida: 19000 Da (x * 19000, SDS-PAGE) [Patel 1980]; 275000 Da (gel filtration) [Patel 1980]
pH optimum in Pseudomonas putida: 6.5 [Patel 1980]
Stability in Pseudomonas putida: the enzyme is inactivated slowly on standing, and inactivation is accelerated by dilution with aerated buffers and by H2O2. The inactive enzyme is reactivated by anaerobic incubation with Fe(SO4) and ferrous ammonium sulfate. Thiol reagents and acetone, ethanol, or glycerol decrease the rate of loss of activity [Patel 1980]
Names used in Pseudomonas putida: 1,2-dihydroxynaphthalene oxygenase [Patel 1980]

Protein in Sphingobium xenophagum: BN6 [Kuhm 1991]; nsaC (P74836) (BN6) [Keck 2006]
Natural substrates and products in Sphingobium xenophagum: 1,2-dihydroxynaphthalene + O2 -> 2-hydroxychromene-2-carboxylate (induced in presence of naphthalene-2-sulfonic acid) [Kuhm 1991]
Substrates and products in Sphingobium xenophagum: 1,2,5-trihydroxynaphthalene + O2 -> ? [Kuhm 1991]; 1,2,6-trihydroxynaphthalene + O2 -> ? [Kuhm 1991]; 1,2,7-trihydroxynaphthalene + O2 -> ? [Kuhm 1991]; 1,2-dihydroxynaphthalene + O2 -> 2-hydroxy-2H-chromene-2-carboxylate [Kuhm 1991]; 2,3-dihydroxybiphenyl + O2 -> ? [Kuhm 1991]; 3,4-dihydroxybiphenyl + O2 -> ? [Kuhm 1991]; 3-methylcatechol + O2 -> ? [Kuhm 1991]; 4-methylcatechol + O2 -> ? [Kuhm 1991]; catechol + O2 -> ? [Kuhm 1991]
Metals and ions in Sphingobium xenophagum: Fe2+ (required for maximal activity) [Kuhm 1991]
KM in Sphingobium xenophagum: 0.034 mM for 1,2-dihydroxynaphthalene [Kuhm 1991]
Specific activity in Sphingobium xenophagum: 83.36 µmol/min/mg [Kuhm 1991]
Subunits in Sphingobium xenophagum: octamer (8 * 33000, SDS-PAGE) [Kuhm 1991]
Molecular weight in Sphingobium xenophagum: 33000 Da (8 * 33000, SDS-PAGE) [Kuhm 1991]; 290000 Da (gel filtration) [Kuhm 1991]
pH stability in Sphingobium xenophagum: the enzyme is more stable at slightly alkaline pH values and better preserved in Na-K phosphate buffer than in Tris-HCI or glycine-NaOH [Kuhm 1991]
Stability in Sphingobium xenophagum: enzyme in crude extract is stable in Na-K phosphate buffer, pH 7.5, after 1 week of storage (2.4 mg of protein per ml) at 4°C, 100% of the original activity is recovered [Kuhm 1991]
Organic solvents in Sphingobium xenophagum: Acetone (storage for 1 week at 4°C in the presence of 10% (v/v) ethanol or acetone, the enzyme in crude extract is completely inactivated) [Kuhm 1991]; Ethanol (storage for 1 week at 4°C in the presence of 10% (v/v) ethanol or acetone, the enzyme in crude extract is completely inactivated) [Kuhm 1991]
Cloning in Sphingobium xenophagum: a gene cluster is identified on the plasmid pBN6 which codes for several enzymes participating in the degradative pathway for naphthalenesulfonates. A DNA fragment of 16915 bp is sequenced which contains 17 ORFs. The genes encoding the 1,2-dihydroxynaphthalene dioxygenase, 2-hydroxychromene-2-carboxylate isomerase, and 29-hydroxybenzalpyruvate aldolase of the naphthalenesulfonate pathway are identified on the DNA fragment and the encoded proteins heterologously expressed in Escherichia coli [Keck 2006]
Names used in Sphingobium xenophagum: 1,2-DHN dioxygenase [Kuhm 1991]; DHNDO [Kuhm 1991]; nsaC [Keck 2006]

Protein in Stenotrophomonas sp.: studied in [Nayak 2009]
Substrates and products in Stenotrophomonas sp.: 1,2-dihydroxynaphthalene + O2 -> 2-hydroxy-2H-chromene-2-carboxylate [Nayak 2009]
Specific activity in Stenotrophomonas sp.: 0.14 µmol/min/mg (extract from 1-naphthoic acid) [Nayak 2009]; 0.17 µmol/min/mg (extract from acenaphthylene) [Nayak 2009]
Source tissue in Stenotrophomonas sp.: culture condition:1-naphthoic acid-grown cell [Nayak 2009]; culture condition:acenaphthylene-grown cell [Nayak 2009]
pH optimum in Stenotrophomonas sp.: 5.5 (assay at) [Nayak 2009]

Protein in Sphingobium xenophagum BN6: BN6 [Kuhm 1991]; nsaC (P74836) (BN6) [Keck 2006]
Natural substrates and products in Sphingobium xenophagum BN6: 1,2-dihydroxynaphthalene + O2 -> 2-hydroxychromene-2-carboxylate (induced in presence of naphthalene-2-sulfonic acid) [Kuhm 1991]
Substrates and products in Sphingobium xenophagum BN6: 2,3-dihydroxybiphenyl + O2 -> ? [Kuhm 1991]; 3-methylcatechol + O2 -> ? [Kuhm 1991]; 4-methylcatechol + O2 -> ? [Kuhm 1991]; catechol + O2 -> ? [Kuhm 1991]

Protein in Comamonas sp. JB: studied in [Ji 2017]
Function in Comamonas sp. JB: physiological function (the metabolic pathways of dibenzofuran and dibenzothiophene are controlled by naphthalene-degrading enzymes. Strain JB cannot grow on dibenzofuran or dibenzothiophen as the sole carbon source. 1,2-dihydroxynaphthalene dioxygenase may be responsible for the ring cleavage of 1,2-dihydroxydibenzofuran and 1,2-dihydroxydibenzothiophene to form 2-hydroxy-4-(3'-oxo-3'H-benzofuran-20-yliden)but-2-enoic acid and 4-[2-(3hydroxy)-thianaphthenyl]-2-oxo-3-butenoic acid) [Ji 2017]
Application in Comamonas sp. JB: degradation (the metabolic pathways of dibenzofuran and dibenzothiophene are controlled by naphthalene-degrading enzymes. Strain JB cannot grow on dibenzofuran or dibenzothiophen as the sole carbon source. 1,2-dihydroxynaphthalene dioxygenase may be responsible for the ring cleavage of 1,2-dihydroxydibenzofuran and 1,2-dihydroxydibenzothiophene to form 2-hydroxy-4-(3'-oxo-3'H-benzofuran-20-yliden)but-2-enoic acid and 4-[2-(3hydroxy)-thianaphthenyl]-2-oxo-3-butenoic acid) [Ji 2017]

References:
[Nayak 2009] Nayak, A.S.; Veeranagouda, Y.; Lee, K.; Karegoudar, T.B. Metabolism of acenaphthylene via 1,2-dihydroxynaphthalene and catechol by Stenotrophomonas sp. RMSK (2009), Biodegradation, 20, 837-843.
[Patel 1980] Patel, T.R.; Barnsley, E.A. Naphthalene metabolism by pseudomonads: purification and properties of 1,2-dihydroxynaphthalene oxygenase (1980), J. Bacteriol., 143, 668-673.
[Kuhm 1991] Kuhm, A.E.; Stolz, A.; Ngai, K.L.; Knackmuss, H.J. Purification and characterization of a 1,2-dihydroxynaphthalene dioxygenase from a bacterium that degrades naphthalenesulfonic acids (1991), J. Bacteriol., 173, 3795-3802.
[Keck 2006] Keck, A.; Conradt, D.; Mahler, A.; Stolz, A.; Mattes, R.; Klein, J. Identification and functional analysis of the genes for naphthalenesulfonate catabolism by Sphingomonas xenophaga BN6 (2006), Microbiology, 152, 1929-1940.
[Ji 2017] Ji, X.; Xu, J.; Ning, S.; Li, N.; Tan, L.; Shi, S. Cometabolic degradation of dibenzofuran and dibenzothiophene by a naphthalene-degrading Comamonas sp. JB (2017), Curr. Microbiol., 74, 1411-1416 .